1'-Hydroxytorulene
KEGG compound C15860
Also called: Myxocoxanthin

[Properties]
* Formula: C40H56O
* Exact mass: 552.4331
* Mol weight: 552.87

[Reactions]
* 1'-Hydroxy-gamma-carotene <=> 1'-Hydroxytorulene (R07517, EC 1.14.99.-)
* 1'-Hydroxytorulene <=> Deinoxanthin (R07862)

[Pathways]
* Carotenoid biosynthesis (map00906)

[Classification]
* Lipids > PR  Prenol lipids > PR01 Isoprenoids > PR0107 C40 isoprenoids (tetraterpenes)

[Cross-references]
* PubChem: 47205180
* ChEBI: 80134
* LIPIDMAPS: LMPR01070514
* KNApSAcK: C00022845
* NIKKAJI: J639.119B
